Lysosomes Mediate Benefits of Intermittent Fasting in Cardiometabolic Disease: The Janitor is the Undercover Boss.
Lysosomes Mediate Benefits of Intermittent Fasting in Cardiometabolic Disease: The Janitor is the Undercover Boss. Kartik Mani, et al. Compr Physiol. 2018 Sep 14;8(4):1639-1667. PMC6423516, Figure 3:

Various cell-intrinsic and extrinsic inputs regulate the autophagy-lysosome machinery. Organelle damage and impaired protein quality control with dysfunction of the ubiquitin-proteasome system activates selective autophagy to remove the damaged organelles (mitochondria, ER, golgi and lysososomes) and protein aggregates (reviewed in ()). Aging induces ROS upregulation and accumulation of DNA damage, which induce senescence in cardiac progenitors through telomere attrition and DNA damage (reviewed in (). While SIRT1 expression is increased, experimental evidence indicates that further stimulation of SIRT1 function enhances autophagy via activation of FOXO1. Serum levels of GDF11, a TGFβ family member, decreases with age in the serum and increasing GDF11 levels beneficially affects age-related cardiac phenotypes. While GDF11 stimulates autophagy in skeletal muscle; its effects on the heart have not been studied. miR-216a increases in the aging heart and is known to downregulate Beclin-1, a protein essential for autophagy induction. Nicotinamide phosphoribosyl transferase (Nampt), a key enzyme in the salvage pathway of NAD+ synthesis in cardiomyocytes is down regulated with aging, and restoring Nampt and NAD+ levels restores autophagic flux in the heart. Multiple transcriptional pathways intricately regulate the autophagy-lysosome machinery (reviewed in ()). The FOXO family of transcription factors are autophagy activators and are activated by phosphorylation effected by AMPK, JNK and MST1 kinases. However, Akt-mediated phosphorylation of FOXO1 at a different site inactivates FOXO1 and holds it in the cytosol. Activation of the stress sensor ERN1/IRE1α signaling also holds FOXO activity in check. TP53 (tumor protein p53), a transcription factor that regulates cell cycle activates autophagy when localized to the nucleus by directly activating transcriprion of various ATG genes, but inhibits autophagy when in the cytosol. Lysosomal lipases are held in check by mxl3 in C. elegans and by its orthologue MAX in mice. Both are transcriptional repressors that bind to the CLEAR response element where TFEB binds to inhibit lipophagy and lipolysis for generation of energy (reviewed in (). CREB, or cAMP response element-binding protein is held in check by its interaction with FXR, farnesoid X receptor in the fed state. Fasting induced FXR degradation and binding of CREB to CRTC2, its co-activator to induce TFEB transcription. Fasting also causes LYNUS machinery to deactivate mTOR which results in dephosphorylation and activation of TFEB. TFEB stimulates transcription of autophagy and lysosome pathway genes. Circadian rhythm plays a central role in regulation of the fasting feeding responses and controls autophagy-lysosome machinery. Emerging evidence points to counter-regulation of TFEB family of transcription factors by circadian rhythm regulators either indirectly via mTOR activity or directly via TFEB binding to Per genes (reviewed in (). Numerous metabolic influences also regulate autophagy in the heart, as shown (and reviewed in ()). Please see section titled ‘Cardiac energetics, substrate metabolism and pathophysiology under fasting states’ for a detailed discussion of cardiac metabolism under stress. ‘’ indicates , whereas ‘’ indicates inhibition.

Automatic matches of the figure's words to Homo sapiens gene names (unchecked): CLOCK, CRY1, PER2, STK11, ULK1, SIRT1, PGC, SIRT3, SIRT4, SIRT5, PINK1, TFEB, MST1, CREB1, FXR1, TP53, MITF, TFE3
